Candidate Homo sapiens genes, from OCR of the figure and alias matching: NOTCH2, PREB, NOTCH1

Caption: NOTCH signaling in B cell development. In bone marrow-residing CLPs, NOTCH1 signaling must be switched off to allow proper B cell development. On the contrary, after migration of immature B cells to the spleen, interaction of DLL1 with NOTCH2, with the involvement of recombinant signal binding protein for immunoglobulin kJ region (RBPJk), induces NOTCH signaling in transitional B (T2) cells to specify marginal zone B cells, as opposed to follicular B cells. NOTCH2 signaling is also necessary for CLPs to differentiate toward B1 cells.
Paper: The NOTCH Pathway and Its Mutations in Mature B Cell Malignancies. Francesca Arruga, et al. Front Oncol. 2018;8:550. PMC6275466, F3
Pathway figure: NOTCH signaling in B cell development
